Thyroxine (T4) in serum, Decreased leads to Hippocampal gene expression, Altered
Key event relationship 1387, AOP-Wiki
Upstream event: Thyroxine (T4) in serum, Decreased
Downstream event: Hippocampal gene expression, Altered

Taxa (evidence): rat (high), mouse (high)
Life stages: During brain development (high)
Sex: Male (high), Female (high)

Part of:
- Inhibition of Thyroperoxidase and Subsequent Adverse Neurodevelopmental Outcomes in Mammals (AOP 42)

Description:
Many of the physiological effects of thyroid hormones (THs) are mediated through regulation of gene expression by zinc finger nuclear receptor proteins that are encoded by thyroid hormone genes alpha (Thra) and beta (Thrb). It is widely accepted that TH regulates gene transcription during brain development (Bernal, 2007; Anderson et al., 2003). The sole source of TH to the brain is from the circulating levels of the prohormone, thyroxine (T4). Once taken up from the serum to reach the brain, T4 is converted to triiodothyronine (T3) which binds to TH nuclear receptors (TRα and TRβ). On binding, and in the presence of regulatory cofactors, transcription of certain genes is either up- or down-regulated (Oppenheimer, 1983). However, only a small number of genes have been shown to be directly influenced by TH receptor binding, and of these, most are transcription factors (Quignodon et al., 2008; Thompson and Potter, 2000; Horn and Heuer, 2010). In this manner, THs do influence a wide variety of genes.

Weight of evidence:
The weight of evidence for this indirect relationship is strong. It is well established that serum TH is the primary source of brain T4 from which neuronal T3, the active hormone, is locally generated and presented to the receptors in the nucleus of neurons to control gene transcription.

Biological plausibility:
The biological plausibility of this KER is rated as strong. This is consistent with the known biology of the relationship between serum TH concentrations and brain TH concentrations, and the known action of TH to mediate gene transcription in brain and many other tissues.

Empirical evidence:
The empirical support for this KER is strong. A global transcriptome analysis of primary cerebrocoritical cells was recently published in which a number of genes regulated by T3 were identified (Gil-Ibanez et al., 2015). Although the bulk of literature in which serum TH reductions have been associated with gene expression changes in the brain have been focused on the cortex, several reports in hippocampus are available. Genes directly regulated by TH include the transcription factors Hr and Klf9 (Bteb) (Thompson and Potter, 2000; Cayrou et al., 2002; Denver and Williamson, 2009). The expression of a number of genes modulated by TH are expressed in the hippocampus. Many of genes that regulate processes involved in hippocampal development are also present in the developing cortex. Thus, Table 1 lists TH responsive genes whose expression in either area are altered by TH reduction. This list is not meant to be exhaustive, just exemplary.
Gene Name | Tissue | Model | Age | Reference
FETAL
Klf9 (Bteb) | Rat- Cortex | MMI+CLO4 | Fetus-GD17 | Dong et al., 2015
Nurr1 | Mouse-cortex | Thyroidectomy, MMI + ClO4 | Fetal GD17; PN90 | Navarro et al., 2014
Bdnf | Rat- Cortex | MMI | Fetus GD14-18 | Pathak et al., 2011
Trkb | Rat- Cortex | MMI | Fetus GD14-18 | Pathak et al., 2011
MCT8 | Rat- Cortex | MMI | Fetus GD14-18 | Mohan et al, 2012
Dio2 | Rat -Cortex | MMI | Fetus GD14-18 | Mohan et al, 2012
CyclinD1 | Rat- Cortex | MMI | Fetus GD14-18 | Mohan et al, 2012
Cyclin D2 | Rat- Cortex | MMi | Fetus GD14-18 | Mohan et al, 2012
Pax6 | Rat- Cortex | MMI | Fetus GD14 | Mohan et al, 2012
Hr | Mouse- cortex | MMI + ClO4 | Fetal GD17 | Morte et al., 2010
Sema7a | Mouse- Cortex | MMI + ClO4 | Fetal GD17 | Morte et al., 2010
RC3 (Neurogranin) | Rat- Hippocampus, Cortex | MMI | Fetus-GD16 | Dowling and Zoeller, 2001
Camk4 | Mouse-cortex | Thyroidectomy, MMI + ClO4 | Fetal GD17; PN90 | Morte et al., 2010; Navarro et al., 2014
NEONATAL
Klf9 (Bteb) | Rat, Mouse- Cortex | PTU | Neonate-PN14 | Royland et al., 2008; Bastian et al., 2012; Denver and Williamson, 2009; Denver et al., 1999
Hr | Rat- Cortex, Hippocampus, Cerebellum | PTU, MMI | Neonate-PN14 | Royland et al., 2008; Bastian et al., 2012; Thompson and Potter, 2000; Morte et al., 2010
Parv | Rat- cortex | PTU | Neonate-PN14/21 | Royland et al., 2008; Bastian et al., 2012; 2014, Shiraki et al., 2014
Ngf | Rat- Hippocampus, cortex | PTU | Neonate-PN14, PN90 | Royland et al., 2008; Bastian et al., 2012; Gilbert et al., 2016
Agt | Rat- Cortex | PTU | Neonate, PN14 | Royland et al., 2008; Bastian et al., 2012; 2014
Col11a2 | Rat- Cortex | PTU | Neonate, PN14 | Royland et al., 2008
Itih2 | Rat- Cortex | PTU | Neonate, PN14 | Royland et al., 2008
Sema7a | Rat- Cortex | PTU | Neonate-PN14 | Royland et al., 2008
Reelin | Rat- Hippocampus, cortex, cerebellum | Thyroidectomy, PTU | | Alvarez-Dolado et al. 1999; Shiraki et al., 2014
Mbp | Rat- Hippocampus, Cortex, Cerebellum | PTU, MMI | Neonate- PN14/21 | Ibarrola et al., 1997; Royland et al., 2008; Bastian et al., 2012; 2014, Shiraki et al, 2014
Plp2 | Hippocampus, Cortex | PTU, MMI | | Royland et al., 2008; Bastian et al., 2012
Camk4 | Rat/Mouse- cortex | PTU | Neonate-PN14 | Royland et al., 2008
RC3 (Neurogranin) | Rat-hippocampus | Thyroidectomy + MMI | Neonate-PN5, PN21 | Iniquez et al., 1993; Dong et al., 2010
Temporal Evidence: The temporal nature of this KER is developmental (Seed et al., 2005). It is a well-recognized fact that there are critical developmental windows for disruption of the serum THs that result in altered gene expression in the developing brain, including the hippocampus. Rescue experiments for this endpoint of gene expression in hypothyroid models are limited. In one, a combination of T3 and T4 treatment delivered on the last day of a 3-day gestational MMI hypothyroxinemia mouse model altered the pattern of gene expression observed in the cortex of offspring relative to euthyroid controls and MMI alone (Dong et al., 2015).
Dose-Response Evidence: There are a limited number of studies that have reported on the dose-dependent nature of the correlation between serum THs and hippocampal gene expression (Bastian et al., 2012; 2014; Royland et al., 2008).

Uncertainties and inconsistencies:
There are no inconsistencies in this KER, but there are some uncertainties. It is widely accepted that changes in serum THs will result in alterations in hippocampal gene expression. Several different animal models have been used to manipulate serum TH concentrations that also measure gene expression changes. Varying windows of exposure to TH disruption and developmental sample time and region examined have also varied across studies. However, dose-response data is lacking. Most investigations of hippocampal gene expression have employed treatments that induce severe hormone reductions induced by PTU or MMI, or by thyroidectomy. In addition, few reports have studied the genes in the hippocampus, the cortex being more accessible in young animals. Finally, when the hippocampus is the target, different genes at different ages are reported, making it difficult to compare findings.

Response-response relationship:
There are no quantitative models that predict the degree of serum TH reduction that is required to alter hippocampal gene transcription. Most investigations for hippocampus have been conducted in the neonate after severe hormone reductions. Only four publications have reported dose-dependent effects on gene expression in at less than maximal hormone depletion (Bastian et al., 2012; 2014; O'Shaughnessy et al., 2018; Royland et al., 2008). O'Shaughnessy et al (2018) demostrates dose-response relationships between cortical T4 and T3 concentrations and changes in a variety of neocortical genes (e.g., Parv, Col11a2, Hr, Ngf) that were "statistically significant at doses that decreased brain t4 and/or T3". There was no quantitation of this relationship reported.
In addition, there is very little known about whether compensatory processes are available in the developing hippocampus that may modulate the impact of serum levels on hippocampal gene transcription. These available data suggest that a 40-50% decrement in serum T4 in the pup, is sufficient to observe changes in hippocampal gene expression. This is similar to finding for loss of hearing function in rats following postnatal chemical-induced hypothyroxinemia (Crofton, 2004).

Taxonomic applicability:
Most of the data available has come from rodent models.

References:
Alvarez-Dolado M, Ruiz M, Del Rio JA, Alcantara S, Burgaya F, Sheldon M, Nakajima K, Bernal J, Howell BW, Curran T, Soriano E, Munoz A (1999) Thyroid hormone regulates reelin and dab1 expression during brain development. J Neurosci 19:6979-6993.
Anderson GW, Schoonover CM, Jones SA (2003) Control of thyroid hormone action in the developing rat brain. Thyroid 13:1039-56.
Bastian TW, Anderson JA, Fretham SJ, Prohaska JR, Georgieff MK, Anderson GW (2012), Fetal and neonatal iron deficiency reduces thyroid hormone-responsive gene mRNA levels in the neonatal rat hippocampus and cerebral cortex. Endocrinology 153:5668-5680.
Bastian TW, Prohaska JR, Georgieff MK, Anderson GW. 2014. Fetal and neonatal iron deficiency exacerbates mild thyroid hormone insufficiency effects on male thyroid hormone levels and brain thyroid hormone-responsive gene expression. Endocrinology. 155:1157-1167.
Bernal J. 2007. Thyroid hormone receptors in brain development and function. Nature clinical practice Endocrinology & metabolism. 3:249-259.
Cayrou C, Denver RJ, Puymirat J. Suppression of the basic transcription element-binding protein in brain neuronal cultures inhibits thyroid hormone-induced neurite branching. Endocrinology. 2002 Jun;143(6):2242-9.
Crofton KM. Developmental disruption of thyroid hormone: correlations with hearing dysfunction in rats. Risk Anal. 2004 Dec;24(6):1665-71.
Denver RJ, Ouellet L, Furling D, Kobayashi A, Fujii-Kuriyama Y, Puymirat J. Basic transcription element binding protein (BTEB) is a thyroid hormone-regulated gene in the developing central nervous system. Evidence for a role in neurite outgrowth. J Biol Chem. 1999 Aug 13;274(33):23128-34.
Denver RJ, Williamson KE (2009) Identification of a thyroid hormone response element in the mouse Kruppel-like factor 9 gene to explain its postnatal expression in the brain. Endocrinology 150:3935-3943.
Dong J, Liu W, Wang Y, Xi Q, Chen J. 2010. Hypothyroidism following developmental iodine deficiency reduces hippocampal neurogranin, CaMK II and calmodulin and elevates calcineurin in lactational rats. International journal of developmental neuroscience 28:589-596.
Dong H, You SH, Williams A, Wade MG, Yauk CL, Thomas Zoeller R (2015) Transient Maternal Hypothyroxinemia Potentiates the Transcriptional Response to Exogenous Thyroid Hormone in the Fetal Cerebral Cortex Before the Onset of Fetal Thyroid Function: A Messenger and MicroRNA Profiling Study. Cereb Cortex 25:1735-1745.
Dowling AL, Zoeller RT. Thyroid hormone of maternal origin regulates the expression of RC3/neurogranin mRNA in the fetal rat brain. Brain research Molecular brain research. 2000. 82:126-132.
Gil-Ibanez P, Garcia-Garcia F, Dopazo J, Bernal J, Morte B. 2015. Global Transcriptome Analysis of Primary Cerebrocortical Cells: Identification of Genes Regulated by Triiodothyronine in Specific Cell Types. Cerebral cortex. Nov 2.
Horn S. and Heuer H. Thyroid hormone action during brain development: more questions than answers. Mol Cell Endocrinol. 2010 Feb 5;315(1-2):19-26.
Ibarrola N, Rodriguez-Pena A (1997) Hypothyroidism coordinately and transiently affects myelin protein gene expression in most rat brain regions during postnatal development. Brain Res 752:285-293.
Iñiguez MA, Rodriguez-Peña A, Ibarrola N, Aguilera M, Muñoz A, Bernal J. Thyroid hormone regulation of RC3, a brain-specific gene encoding a protein kinase-C substrate. Endocrinology. 1993 Aug;133(2):467-73.
Mohan V, Sinha RA, Pathak A, Rastogi L, Kumar P, Pal A, Godbole MM (2012) Maternal thyroid hormone deficiency affects the fetal neocorticogenesis by reducing the proliferating pool, rate of neurogenesis and indirect neurogenesis. Exp Neurol 237:477-488.
Morte B, Diez D, Auso E, Belinchon MM, Gil-Ibanez P, Grijota-Martinez C, Navarro D, de Escobar GM, Berbel P, Bernal J) Thyroid hormone regulation of gene expression in the developing rat fetal cerebral cortex: prominent role of the Ca2+/calmodulin-dependent protein kinase IV pathway. Endocrinology 2010a. 151:810-820.
Morte B, Ceballos A, Diez D, Grijota-Martinez C, Dumitrescu AM, Di Cosmo C, Galton VA, Refetoff S, Bernal J. Thyroid hormone-regulated mouse cerebral cortex genes are differentially dependent on the source of the hormone: a study in monocarboxylate transporter-8- and deiodinase-2-deficient mice. Endocrinology. 2010b. 151:2381-2387.
Navarro D, Alvarado M, Morte B, Berbel D, Sesma J, Pacheco P, Morreale de Escobar G, Bernal J, Berbel P. Late Maternal Hypothyroidism Alters the Expression of Camk4 in Neocortical Subplate Neurons: A Comparison with Nurr1 Labeling. Cereb Cortex 2014. 10:2694-2706.
Oppenheimer J. The nuclear-receptor-triiodothyronine complex: Relationship to thyroid hormone distribution, metabolism, and biological action, In: Samuels HH, eds: Molecular Basis of Thyroid Hormone Action. Academic Press: New York. 1983: 1-34.
Pathak A, Sinha RA, Mohan V, Mitra K, Godbole MM (2011). Maternal thyroid hormone before the onset of fetal thyroid function regulates reelin and downstream signaling cascade affecting neocortical neuronal migration. Cereb Cortex 21:11-21.
Quignodon L, et al. Thyroid hormone signaling is highly heterogeneous during pre- and postnatal brain development. J Mol Endocrinol 2004, 33(2), 467-476.
Royland JE, Parker JS, Gilbert ME. A genomic analysis of subclinical hypothyroidism in hippocampus and neocortex of the developing rat brain. J Neuroendocrinol. 2008 Dec;20(12):1319-38.
Seed J, Carney EW, Corley RA, Crofton KM, DeSesso JM, Foster PM, Kavlock R, Kimmel G, Klaunig J, Meek ME, Preston RJ, Slikker W Jr, Tabacova S, Williams GM, Wiltse J, Zoeller RT, Fenner-Crisp P, Patton DE. Overview: Using mode of action and life stage information to evaluate the human relevance of animal toxicity data. Crit Rev Toxicol. 2005 35:664-72.
Shiraki A, Saito F, Akane H, Takeyoshi M, Imatanaka N, Itahashi M, Yoshida T, Shibutani M (2014) Expression alterations of genes on both neuronal and glial development in rats after developmental exposure to 6-propyl-2-thiouracil. Toxicol Lett 228:225-234.
Thompson CC, Potter GB. Thyroid hormone action in neural development. Cereb Cortex 2000, 10(10), 939-945.